Reaction: H+ + NADPH + 19-Hydroxyandrost-4-ene-3,17-dione <-> NADP+ + 19-Oxoandrost-4-ene-3,17-dione (SABIO-RK)